metabotropic glutamate receptor 7tm c
Organism: Homo sapiens
Source: HPMR, functional category of intercellular communication
Parent category: receptor

Members (13):
1. GPRC5A, GPRC5B, GPRC5C, GPRC5D, GPRC6A, GRM1, GRM2, GRM3, GRM4, GRM5, GRM6, GRM7, GRM8